ddx11 (ZFIN:ZDB-GENE-041114-191)
GO-CAM causal activity model. Organism: Danio rerio.

Annotated activities:
- ddx11 acts causally upstream of or within nucleolar chromatin organization [mutant phenotype: PMID 26089203]
- ddx11 acts causally upstream of or within regulation of transcription of nucleolar large rRNA by RNA polymerase I [mutant phenotype: PMID 26089203]
- ddx11 acts causally upstream of or within rRNA transcription [mutant phenotype: PMID 26089203]